Automatic matches of the figure's words to Homo sapiens gene names (unchecked): PTEN, FYN, SHE, ELK1, BAD, JUN

Caption: Involvement of miR-126 targetome in focal adhesion signaling pathway from KEGG is shown. miR-126 target genes are determined by red star marks.
Paper: Targetome Analysis Revealed Involvement of MiR-126 in Neurotrophin Signaling Pathway: A Possible Role in Prevention of Glioma Development. Maedeh Rouigari, et al. Cell J. 2018 Summer;20(2):150-156. PMC5893285, F3
Pathway figure: Involvement of miR-126 targetome in focal adhesion signaling  pathway from KEGG is shown
